Pathway figure: Simplified schema and functions of SAUR genes in plant evolution
Paper: Genome-wide identification and characterization of small auxin-up RNA (SAUR) gene family in plants: evolution and expression profiles during normal growth and stress response. Hao Zhang, et al. BMC Plant Biol. 2021;21:4. PMC7789510, F6
Text mining of the figure suggests these Homo sapiens genes: ARF6, USP9Y, MAX, TH

Caption: The simplified schema and functions of SAUR genes in plant evolution. During the process of plant evolution, SAUR gene family from bryophyta to anthophyta expended largely, and every clade experienced expansion at different degrees (left panel). Right panel of Fig. 6 showed the function of SAUR genes in response to hormonal and environmental signals: based on acid growth mediated by plasma membrane H+-ATPase, auxin-responsive SAUR proteins (AtSAUR 19- and AtSAUR 26-subclades in clade 1) activate plasma membrane H+-ATPase by inhibiting PP2C-D phosphatases to promote cell expansion []. The AtSAUR76-subclade in clade 9 mediates ethylene signaling via interaction with Ethylene Insensitive 4 (EIN4) and Ethylene Receptor 2 (ETR2) to promote plant growth []. The SAUR41-subclade is inducible by abscisic acid to modulate cell expansion and salt tolerance, and maintain calcium homeostasis []. Auxin Response Factor 6 (ARF6), Brassinazole Resistant1 (BZR1) and Phytochrome Interacting Factor 4 (PIF4) may directly regulate transcription of AtSAUR19-subclade and AtSAUR26-subclade independently or as a complex [] sensing hormonal and environmental signals including auxin, brassinosteroids (BR), gibberellin (GA), jasmonic acid (JA), light, heat and shade [, , –]. Arabidopsis zinc-finger protein 1 (AZF1) and AZF2 in the ABA-response pathway can repress the expression of AtSAUR63 subclade []
